Immunotherapy of COVID-19 with poly (ADP-ribose) polymerase inhibitors: starting with nicotinamide
Immunotherapy of COVID-19 with poly (ADP-ribose) polymerase inhibitors: starting with nicotinamide. Abdulla A.-B. Badawy. Biosci Rep. 2020 Oct 30;40(10):BSR20202856. PMC7601349, F1

Adapted from Figure 1 in [] [Badawy, A.A.-B. (2017). Kynurenine pathway of tryptophan metabolism: regulatory and functional aspects. Int. J. Tryptophan Res. 10, 1-20, doi: 10.1177/1178646917691938]. Colours indicate a proinflammatory (red), anti-inflammatory (green), a mixed or partially proinflammatory (amber) or a normal metabolite (yellow). Abbreviations: 3-HAAO, 3-hydroxyanthranilic acid 3,4-dioxygenase; KAT, Kyn aminotransferase; KMO, Kyn monooxygenase; N′FK, N′-formylkynurenine; TDO, tryptophan 2,3-dioxygenase.

Text mining of the figure suggests these Homo sapiens genes: IDO1, TDO2, KMO
